Lysergic acid
KEGG compound C07541

[Properties]
- Formula: C16H16N2O2
- Exact mass: 268.1212
- Mol weight: 268.31

[Reactions]
- Paspalic acid <=> Lysergic acid (R12829)
- Lysergic acid <=> Ergotamine (R12830)

[Pathways]
- Indole alkaloid biosynthesis (map00901)
- Biosynthesis of secondary metabolites (map01110)

[Classification]
- Phytochemical compounds > Alkaloids > Alkaloids derived from tryptophan and anthranilic acid > Indole alkaloids

[Cross-references]
- CAS: 82-58-6
- PubChem: 9744
- ChEBI: 182503 6604
- KNApSAcK: C00011201
- J-GLOBAL: J4.614K
